Pathway: 1,6-anhydro-N-acetylmuramate degradation
Organism: Salmonella paratyphi A (strain ATCC 9150 / SARB42)

Class: Amino-sugar metabolism

Member: Anhydro-N-acetylmuramic acid kinase, gene anmK (SPA1407), UniProt Q5PIK4, EC 2.7.1.170
  1,6-anhydro-N-acetyl-beta-muramate + ATP + H2O = N-acetyl-D-muramate 6-phosphate + ADP + H(+) [RHEA:24952]
  Function: Catalyzes the specific phosphorylation of 1,6-anhydro-N-acetylmuramic acid (anhMurNAc) with the simultaneous cleavage of the 1,6-anhydro ring, generating MurNAc-6-P. Is required for the utilization of anhMurNAc either imported from the medium or derived from its own cell wall murein, and thus plays a role in cell wall recycling.
  Evidence for the pathway: by sequence model
Member: N-acetylmuramic acid 6-phosphate etherase, gene murQ (SPA0294), UniProt Q5PII8, EC 4.2.1.126
  N-acetyl-D-muramate 6-phosphate + H2O = N-acetyl-D-glucosamine 6-phosphate + (R)-lactate [RHEA:26410]
  Function: Specifically catalyzes the cleavage of the D-lactyl ether substituent of MurNAc 6-phosphate, producing GlcNAc 6-phosphate and D-lactate. Together with AnmK, is also required for the utilization of anhydro-N-acetylmuramic acid (anhMurNAc) either imported from the medium or derived from its own cell wall murein, and thus plays a role in cell wall recycling.
  Evidence for the pathway: by sequence model
